Ndufc1 (MGI:MGI:1913627)
GO-CAM causal activity model. Organism: Mus musculus.

Annotated activities:
- Ndufc1 has no recorded molecular function [GO_REF:0000015]
Other statements:
- Ndufc1 (located in mitochondrion (part of brain)) [PMID 14651853]
- Ndufc1 (located in mitochondrion (part of liver)) [PMID 14651853]
- Ndufc1 (located in mitochondrion (part of metanephros)) [PMID 14651853]
- Ndufc1 (located in mitochondrion) [PMID 18614015]